Caption: Energy metabolism in the BG-PC circuitGlucose enters PC through GLUT and follows the classic oxidative pathway to produce energy (a). Some of the glucose is incorporated into glycogen, generating energy via the glycogen shunt pathway (b). BG lactate is produced and transferred to PC via the lactate shuttle (c). BG takes up glucose and stores it as glycogen, which is converted back to glucose to produce ATP during sudden energy demand (d)
Paper: Distribution and functional significance of rodent cerebellar glycogen. Sonam Akther, et al. iScience. 2026 Apr 17;29(4). PMC13014676, F8
Pathway figure: Energy metabolism in the BG-PC circuitGlucose enters PC through GLUT and follows the classic oxidative pathway to produce energy (a)
